Organism: Pseudomonas syringae pv. tomato (strain ATCC BAA-871 / DC3000)

Member: Glycogen synthase, gene glgA (PSPTO_3125), UniProt Q880M9, EC 2.4.1.21
  [(1->4)-alpha-D-glucosyl](n) + ADP-alpha-D-glucose = [(1->4)-alpha-D-glucosyl](n+1) + ADP + H(+) [RHEA:18189]
  Function: Synthesizes alpha-1,4-glucan chains using ADP-glucose.
  Evidence for the pathway: by sequence model
Member: 1,4-alpha-glucan branching enzyme GlgB, gene glgB (PSPTO_2762), UniProt Q881X0, EC 2.4.1.18
  Transfers a segment of a (1->4)-alpha-D-glucan chain to a primary hydroxy group in a similar glucan chain.
  Function: Catalyzes the formation of the alpha-1,6-glucosidic linkages in glycogen by scission of a 1,4-alpha-linked oligosaccharide from growing alpha-1,4-glucan chains and the subsequent attachment of the oligosaccharide to the alpha-1,6 position.
  Evidence for the pathway: by sequence model

Pathway: glycogen biosynthesis (glycan biosynthesis) in Pseudomonas syringae pv. tomato (strain ATCC BAA-871 / DC3000).
